Inositol 1,3,4,6-tetrakisphosphate (cpd02729) in ModelSEED biochemistry

formula C6H8O18P4, charge -8, mass 496.0; SMILES O=P([O-])([O-])O[C@@H]1[C@@H](O)[C@H](OP(=O)([O-])[O-])[C@@H](OP(=O)([O-])[O-])[C@@H](O)[C@H]1OP(=O)([O-])[O-]; InChIKey ZAWIXNGTTZTBKV-JMVOWJSSSA-F

Synonyms: 1D-myo -inositol 1,3,4,6-tetrakisphosphate; 1D-myo-Inositol 1,3,4,6-tetrakisphosphate; 1D-myo-inositol 1,3,4,6-tetrakisphosphate; D-myo-inositol (1,3,4,6)-tetrakisphosphate; D-myo-Inositol 1,3,4,6-tetrakisphosphate; Ins(1,3,4,6)P4; inositol (1,3,4,6)-tetrakisphosphate; myo-inositol 1,3,4,6-tetrakis(phosphate)

KEGG C04477; MetaCyc CPD-505; ChEBI 57660; BiGG mi1346p

Formed in:
- ATP + Inositol 1,3,4-trisphosphate <=> ADP + H+ + Inositol 1,3,4,6-tetrakisphosphate (rxn02457, EC 2.7.1.159)
- ATP + 1D-myo-inositol (3,4,6)-trisphosphate <=> ADP + H+ + Inositol 1,3,4,6-tetrakisphosphate (rxn21284)
- Inositol 1,3,4-trisphosphate + Inositol 1,3,4,5,6-pentakisphosphate <=> Inositol 1,3,4,6-tetrakisphosphate + Inositol 3,4,5,6-tetrakisphosphate (rxn56889)
Consumed in:
- ATP + Inositol 1,3,4,6-tetrakisphosphate <=> ADP + H+ + Inositol 1,3,4,5,6-pentakisphosphate (rxn02489, EC 2.7.1.140)
- Inositol 1,3,4,6-tetrakisphosphate <=> Inositol 1,3,4,5-tetrakisphosphate (rxn21257)
- ATP + Inositol 1,3,4,6-tetrakisphosphate <=> ADP + H+ + myo-Inositol 1,2,3,4,6-pentakisphosphate (rxn24254, EC 2.7.1.-)